Pathway figure: De novo variants of CSNK2B cause a new intellectual disability-craniodigital syndrome by disrupting the canonical Wnt signaling pathway
Paper: De novo variants of CSNK2B cause a new intellectual disability-craniodigital syndrome by disrupting the canonical Wnt signaling pathway. Maria Asif, et al. HGG Adv. 2022 Jul 14;3(3):100111. PMC9092267, F8
Possible Homo sapiens genes, matched automatically to the figure's text: DVL3, CSNK2B, CTNNB1
Possible Mus musculus genes, matched automatically to the figure's text: Dvl3, Csnk2b, Ctnnb1

Caption: CK2 is the crucial member of the canonical Wnt signaling pathwayMutant CK2 has reduced the phosphorylation rate of β-catenin, which thus fails to translocate to the nucleus and consequently affects the regulation of Wnt target genes. This disruption of Wnt signaling leads to the phenotype seen in the studied patient.
